ech hydrogenase subunit D
KEGG ortholog K14089
Symbol: echD

Functional classification
KEGG Orthology (KO) > Not Included in Pathway or Brite > Unclassified: metabolism > Energy metabolism

References
Meuer J et al. Purification and catalytic properties of Ech hydrogenase from Methanosarcina barkeri. Eur J Biochem 265:325-35 (1999) PMID:10491189
